Insulin receptor (gene INSR, UniProt P06213, HMDBP01521, locus 19p13.3-p13.2); also called CD220 antigen, IR, Insulin receptor subunit alpha, Insulin receptor subunit beta

Organism: Homo sapiens
Type: enzyme
EC: 2.7.10.1
Location: Membrane; Single-pass type I membrane protein
General function: Involved in transmembrane receptor protein tyrosine kinase activity
Specific function: This receptor binds insulin and has a tyrosine-protein kinase activity. Isoform Short has a higher affinity for insulin. Mediates the metabolic functions of insulin. Binding to insulin stimulates association of the receptor with downstream mediators including IRS1 and phosphatidylinositol 3'-kinase (PI3K). Can activate PI3K either directly by binding to the p85 regulatory subunit, or indirectly via IRS1. When present in a hybrid receptor with IGF1R, binds IGF1. PubMed:12138094 shows that hybrid receptors composed of IGF1R and INSR isoform Long are activated with a high affinity by IGF1, with low affinity by IGF2 and not significantly activated by insulin, and that hybrid receptors composed of IGF1R and INSR isoform Short are activated by IGF1, IGF2 and insulin. In contrast, PubMed:16831875 shows that hybrid receptors composed of IGF1R and INSR isoform Long and hybrid receptors composed of IGF1R and INSR isoform Short have similar binding characteristics, both bind IGF1 and have a low affinity for insulin
Domains: Pkinase_Tyr (PF07714), Furin-like (PF00757), Recep_L_domain (PF01030), fn3 (PF00041)

Pathways:
Insulin Signalling (SMP00391); Leucine Stimulation on Insulin Signaling (SMP00682)

Associated metabolites:
Adenosine triphosphate; ADP

Gene Ontology:
Component: membrane; membrane part; intrinsic to membrane; integral to membrane; cell part
Function: transmembrane receptor protein tyrosine kinase activity; protein kinase activity; protein tyrosine kinase activity; catalytic activity; binding; transferase activity; transferase activity, transferring phosphorus-containing groups; kinase activity; protein binding; atp binding; adenyl ribonucleotide binding; nucleoside binding; purine nucleoside binding; adenyl nucleotide binding
Process: transmembrane receptor protein tyrosine kinase signaling pathway; response to peptide hormone stimulus; enzyme linked receptor protein signaling pathway; response to hormone stimulus; response to endogenous stimulus; protein amino acid autophosphorylation; protein amino acid phosphorylation; response to stimulus; phosphorylation; cell surface receptor linked signaling pathway; signaling pathway; signaling; phosphate metabolic process; phosphorus metabolic process; cellular metabolic process; metabolic process

References:
PMID 19159218, PMID 19349973, PMID 15489334, PMID 19608861, PMID 18669648, PMID 18691976, PMID 19369195, PMID 18083107, PMID 15057824, PMID 15951569, PMID 17389395, PMID 17344846, PMID 8257688, PMID 2211730, PMID 8452530, PMID 9355755, PMID 9202395, PMID 12138094, PMID 16831875, PMID 11374898, PMID 2859121, PMID 2983222, PMID 2210055, PMID 3680248, PMID 2806055, PMID 2777789, PMID 2280779, PMID 2538124, PMID 2369896, PMID 2566545, PMID 3166375, PMID 2544997, PMID 3447155, PMID 3101064, PMID 2842060, PMID 1321605, PMID 1472036, PMID 8276809, PMID 7559478, PMID 7537849, PMID 12493740, PMID 16127460, PMID 15738637, PMID 7997262, PMID 9312016, PMID 14690593, PMID 3283938, PMID 2834824, PMID 2479553, PMID 2544998, PMID 2168397, PMID 2121734, PMID 2365819, PMID 1963473, PMID 2040394, PMID 2002058, PMID 1890161, PMID 1607067, PMID 1607076, PMID 1563582, PMID 1730625, PMID 1470163, PMID 8432414, PMID 8243830, PMID 8458533, PMID 8390949, PMID 8242067, PMID 8096518, PMID 8388389, PMID 8326490, PMID 8419945, PMID 8288049, PMID 8314008, PMID 8082780, PMID 8188715, PMID 7983039, PMID 7815442, PMID 7657032, PMID 7538143, PMID 8890729, PMID 8636294, PMID 9199575, PMID 9175790, PMID 9299395, PMID 9249867, PMID 9703342, PMID 10443650, PMID 10733238, PMID 11260230, PMID 12107746, PMID 12023989, PMID 12538626, PMID 12970295, PMID 15161766, PMID 17201797